Organism: Homo sapiens

Steps, following the curated links (steps without a link are placed after those that make their inputs):

(1) RAC1 GEFs activate RAC1
Equation: RAC1:GDP [plasma membrane] + GTP [cytosol] -> RAC1:GTP [plasma membrane] + GDP [cytosol]
Catalyst: RAC1 GEFs [cytosol], guanyl-nucleotide exchange factor activity
The following guanine nucleotide exchange factors (GEFs) were shown to bind RAC1 and catalyze GDP to GTP exchange on RAC1, resulting in formation of the active RAC1:GTP complex (the high throughput study by Bagci et al. examined binding of GEFs to inactive RAC1 mutant without testing for RAC1-directed GEF activity and is cited as supporting evidence):
DOCK3 (Namekata et al. 2004, Yang et al. 2012, Namekata et al. 2012; Müller et al. 2020)
FGD5 (Müller et al. 2020)
GNA13 (Radhika et al. 2004)
PLEKHG6 (Müller et al. 2020)
PREX1 (Yoshizawa et al. 2005; Dong et al. 2005; Marei et al. 2016; Jaiswal et al. 2013; Müller et al. 2020)
PREX2 (Joseph and Norris 2005; Müller et al. 2020)
RASGRF2 (Schwechter et al. 2013; Müller et al. 2020)
SWAP70 (Shinohara et al. 2002; Gupta et al. 2003; Baranov et al. 2016; Bagci et al. 2020: binding to inactive RAC1)
TIAM2 (Matsuo et al. 2002; Müller et al. 2020)
TRIO (Debant et al. 1996; Moshfegh et al. 2014; Peurois et al. 2017; Jaiswal et al. 2013: RAC1-directed GEF acivity of the N-terminal GEF1 domain of TRIO; Müller et al. 2020: RAC1-directed GEF activity of the full-length TRIO; Bagci et al. 2020: binding of full-length TRIO to inactive RAC1)
VAV1 (Teramoto et al. 1997; Heo et al. 2005; Aghazadeh et al. 2000; Crespo et al. 1997; Müller et al. 2020)
VAV2 (Itoh et al. 2008; Aoki et al. 2005; Heo et al. 2005; Jaiswal et al. 2013; Müller et al. 2020; Bagci et al. 2020: binding to inactive RAC1)
The following GEFs were shown to bind and activate RAC1 in some but not all studies and are annotated as candidate RAC1 GEFs (or were shown, in the high throughput screen by Bagci et al. 2020, to bind to nucleotide free RAC1 mutant, as indicated):
ABR (Chuang et al. 1995: RAC1-directed GEF activity; Müller et al. 2020: no RAC1 directed GEF activity)
ALS2 (Topp et al. 2004, Kanekura et al. 2005, Topp et al. 2005: RAC1 directed GEF activity; Müller et al. 2020: no RAC1 directed GEF activity)
ARHGEF4 (Itoh et al. 2008: RAC1 directed GEF activity; Anderson and Hamann 2012, Gotthardt and Ahmadian 2007, Jaiswal et al. 2013, Müller et al. 2020: no RAC1 directed GEF activity)
ARHGEF5 (Xie et al. 2005: RAC1 directed GEF activity; Wang et al. 2009, Müller et al. 2020: no RAC1 directed GEF activity; Bagci et al. 2020: no binding to inactive RAC1)
ARHGEF6 (Manser et al. 1998, Ramakers et al. 2012: RAC1 directed GEF activity; Müller et al. 2020: no RAC1 directed GEF activity)
ARHGEF7 (Ten Klooster et al. 2006, Manser et al. 1998: RAC1 directed GEF activity; Bagci et al. 2020: binding to inactive RAC1; Müller et al. 2020: no RAC1 directed GEF activity)
ARHGEF10 (Müller et al. 2020: RAC1 directed GEF activity; Mohl et al. 2006: no RAC1 directed GEF activity)
ARHGEF11 (Bagci et al. 2020: binding to inactive RAC1; Rümenapp et al. 1999; Jaiswal et al. 2011; Jaiswal et al. 2013; Müller et al. 2020: no RAC1 directed GEF activity:)
ARHGEF15 (Fukushima et al. 2016: RAC1 directed GEF activity; Müller et al. 2020: no RAC1 directed GEF activity)
ARHGEF18 (Niu et al. 2003: RAC1 directed GEF activity; Blomquist et al. 2000, Müller et al. 2020: no RAC1 directed GEF activity)
ARHGEF19 (Wang et al. 2004: RAC1 directed GEF activity; Müller et al. 2020: no RAC1 directed GEF activity)
ARHGEF25 (Guo et al. 2003: RAC1 directed GEF activity; Müller et al. 2020: no RAC1 directed GEF activity)
ARHGEF39 (Zhou et al. 2018: RAC1 directed GEF activity; Müller et al. 2020: no RAC1 directed GEF activity)
BCR (Chuang et al. 1995: RAC1 directed GEF activity; Bagci et al. 2020 binding to inactive RAC1; Korus et al. 2002, Müller et al. 2020: no RAC1 directed GEF activity)
DEF6 (Mavrakis et al. 2004: activation of RAC1, GEF activity of DEF6 has not been examined in vitro)
DOCK1 (Cote and Vuori 2002, Li et al. 2003: RAC1 directed GEF activity; Bagci et al. 2020: binding to inactive RAC1; Müller et al. 2020: no RAC1 directed GEF activity)
DOCK2 (Kulkarni et al. 2011: RAC1 directed GEF activity; Müller et al. 2020: no RAC1 directed GEF activity)
DOCK4 (Abraham et al. 2015: RAC1-directed GEF activity; Müller et al. 2020: no RAC1 directed GEF activity)
DOCK5 (Omi et al. 2008, Vives et al. 2011, Ferrandez et al. 2017: RAC1 directed GEF activity; Bagci et al. 2020: binding to inactive RAC1; Müller et al. 2020: no RAC1 directed GEF activity)
DOCK6 (Miyamoto et al. 2007: RAC1 directed GEF activity; Bagci et al. 2020: binding to inactive RAC1; Müller et al. 2020: no RAC1 directed GEF activity)
DOCK7 (Kukimoto Niino et al. 2019, Yamauchi et al. 2008, Majewski et al. 2012, Zhou et al. 2013: RAC1 directed GEF activity; Bagci et al. 2020: binding to inactive RAC1; Müller et al. 2020: no RAC1 directed GEF activity)
DOCK8 (Wang et al. 2015: RAC1 directed GEF activity; Bagci et al. 2020: no binding to inactive RAC1; Müller et al. 2020: no RAC1 directed GEF activity)
DOCK9 (Bagci et al. 2020: binding to inactive RAC1; Kulkarni et al. 2011, Müller et al. 2020: no RAC1 directed GEF activity)
DOCK10 (Ruiz Lafuente et al. 2015, Müller et al. 2020: RAC1 directed GEF activity; Bagci et al. 2020: no binding to inactive RAC1)
DOCK11 (Bagci et al. 2020: binding to inactive RAC1; Lin et al. 2006, Müller et al. 2020: no RAC1 directed GEF activity)
ECT2 (Tatsumoto et al. 1999: RAC1 directed GEF activity; Müller et al. 2020: no RAC1 directed GEF activity; Bagci et al. 2020: no binding to inactive RAC1)
FARP1 (Cheadle and Biederer 2012: RAC1-directed GEF activity; Bagci et al. 2020: binding to inactive RAC1; Müller et al. 2020: no RAC1 directed GEF activity)
FARP2 (Kubo et al. 2002: RAC1-directed GEF activity; Müller et al. 2020: no RAC1 directed GEF activity)
KALRN (Penzes et al. 2003, Wu et al. 2013: RAC1-directed GEF activity when using the N-terminal GEF1 domain of KALRN; Müller et al. 2020: no RAC1 directed GEF activity when using full-length KALRN)
MCF2 (Jaiswal et al. 2013, Müller et al. 2020: RAC1 directed GEF activity; Reuther et al. 2001: no RAC1 directed GEF activity);
MCF2L (Bagci et al. 2020: binding to inactive RAC1; Whitehead et al. 1999; Jaiswal et al. 2013; Müller et al. 2020: no RAC1 directed GEF activity)
NGEF (Zhang et al. 2007: RAC1 directed GEF activity; Müller et al. 2020: no RAC1 directed GEF activity; Bagci et al. 2020: no binding to inactive RAC1)
PLEKHG1 (Abiko et al. 2015: RAC1 directed GEF activity; Müller et al. 2020: no RAC1 directed GEF activity; Bagci et al. 2020: no binding to inactive RAC1)
PLEKHG2 (Ueda et al. 2008: RAC1 directed GEF activity; Müller et al. 2020: no RAC1 directed GEF activity; Bagci et al. 2020: no binding to inactive RAC1)
PLEKHG3 (Nguyen et al. 2016: RAC1-directed GEF activity; Bagci et al. 2020: binding to inactive RAC1; Müller et al. 2020: no RAC1 directed GEF activity)
PLEKHG4 (Gupta et al. 2013: RAC1 directed GEF activity; Müller et al. 2020: no RAC1 directed GEF activity; Bagci et al. 2020: no binding to inactive RAC1)
SOS1 (Nimnual et al. 1998: RAC1 directed GEF activity; Itoh et al. 2008, Müller et al. 2020: no RAC1 directed GEF activity)
SOS2 (Nimnual et al. 1998: RAC1 directed GEF activity; Itoh et al. 2008, Müller et al. 2020: no RAC1 directed GEF activity)
SPATA13 (Kawasaki et al. 2007, Bristow et al. 2009: RAC1 directed GEF activity; Hamann et al. 2007, Müller et al. 2020: no RAC1 directed GEF activity)
TIAM1 (Itoh et al. 2008, Michiels et al. 1995, Haeusler et al. 2003, Jaiswal et al. 2013, Müller et al. 2020: RAC1 directed GEF activity; Bagci et al. 2020: no binding to inactive RAC1)
VAV3 (Movilla and Bustello 1999, Sachdev et al. 2002, Aoki et al. 2005: RAC1-directed GEF activity; Müller et al. 2020: no RAC1 directed GEF activity)
The following GEFs do not act on RAC1 or were shown to not bind to nucleotide-free RAC1 in the study by Bagci et al. 2020, as indicated:
AKAP13 (Zheng et al. 1995; Müller et al. 2020; Bagci et al. 2020: no binding to inactive RAC1)
ARHGEF1 (Hart et al. 1996; Jaiswal et al. 2013; Jaiswal et al. 2011; Müller et al. 2020; Bagci et al. 2020: no binding to inactive RAC1)
ARHGEF2 (Krendel et al. 2002; Müller et al. 2020; Bagci et al. 2020: no binding to inactive RAC1)
ARHGEF3 (Arthur et al. 2002; Müller et al. 2020)
ARHGEF9 (Reid et al. 1999; Jaiswal et al. 2013; Müller et al. 2020)
ARHGEF10L (Winkler et al. 2005; Müller et al. 2020)
ARHGEF12 (Reuther et al. 2001; Jaiswal et al. 2013; Jaiswal et al. 2011; Müller et al. 2020; Bagci et al. 2020: no binding to inactive RAC1)
ARHGEF16 (Hiramoto Yamaki et al. 2010; Müller et al. 2020; Bagci et al. 2020: no binding to inactive RAC1)
ARHGEF17 (Rümenapp et al. 2002; Müller et al. 2020; Bagci et al. 2020: no binding to inactive RAC1)
ARHGEF26 (Ellerbroek et al. 2004; Müller et al. 2020; Bagci et al. 2020: no binding to inactive RAC1)
ARHGEF28 (van Horck et al. 2001; Jaiswal et al. 2013; Jaiswal et al. 2011; Müller et al. 2020)
ARHGEF40 (Curtis et al. 2004; Müller et al. 2020; Bagci et al. 2020: no binding to inactive RAC1)
DNMBP (Jaiswal et al. 2013; Müller et al. 2020; Bagci et al. 2020: no binding to inactive RAC1)
ECT2L (Müller et al. 2020)
FGD1 (Olson et al. 1996; Müller et al. 2020)
FGD2 (Huber et al. 2008; Müller et al. 2020)
FGD3 (Müller et al. 2020)
FGD4 (Umikawa et al. 1999; Müller et al. 2020)
FGD6 (Müller et al. 2020)
ITSN1 (Hussain et al. 2001; Jaiswal et al. 2013; Müller et al. 2020)
ITSN2 (Müller et al. 2020)
MCF2L2 (Müller et al. 2020)
NET1 (Alberts and Treisman 1998; Müller et al. 2020)
OBSCN (Ford Speelman et al. 2009)
PLEKHG4B (Müller et al. 2020)
PLEKHG5 (De Toledo et al. 2004; Müller et al. 2020)
PLEKHG7 (Müller et al. 2020)
RASGRF1 (Müller et al. 2020)
Where:
  RAC1:GDP = complex of GDP, RAC1
  RAC1:GTP = complex of GTP, RAC1
  RAC1 GEFs = any of DOCK3, FGD5, GNA13, PLEKHG6, PREX1, PREX2, RasGRF2, SWAP70, TIAM2, TRIO, VAV1, VAV2, ABR, ALS2, ARHGEF4, ARHGEF5, ARHGEF6, ARHGEF7, ARHGEF10, ARHGEF11, ARHGEF15, ARHGEF18, ARHGEF19, ARHGEF25, ARHGEF39, Bcr, DEF6, DOCK1, DOCK2, DOCK4, DOCK5, DOCK6, DOCK7, DOCK8, DOCK9, DOCK10, DOCK11, Ect2, FARP1, FARP2, KALRN, MCF2, MCF2L, NGEF, PLEKHG1, PLEKHG2, PLEKHG3, PLEKHG4, SOS1, SOS2, SPATA13, Tiam1, VAV3
References, PMID: 29089502, 15339924, 15728722, 23940355, 16968698, 27555588, 12351724, 11058585, 12923183, 21542010, 23255595, 10579713, 18653540, 7753201, 7479768, 15033976, 16473593, 16896804, 28196833, 21989057, 18838382, 11373293, 12096337, 23718289, 15107133, 20679435, 15133129, 9438849, 10559246, 11007481, 16492808, 17145773, 29382922, 11704860, 21613211, 22004470, 11961559, 18045877, 22475431, 11584276, 10464238, 19713215, 9670022, 27806292, 17702745, 17214551, 11707441, 12547822, 26129894, 16243036, 7721814, 17196961, 26887924, 25428919, 12071859, 12546821, 32203420, 17599059, 18396277, 27145964, 23209303, 10523675, 11884391, 15485661, 15579468, 9099726, 10526156, 25862245, 30853411, 9659915, 12432077, 8643598, 14675773, 12665586, 22734669, 23288169, 22407364, 11912491, 25795300, 23572525, 19934221, 15850391, 19605563, 15601624, 14718541, 8810315, 31871319, 8990121, 18426980, 24859002, 14512443, 10523665, 15023524, 15897194, 11085924, 15858067, 16112081, 8994827, 12221096
Next: step 6, step 2, step 4

(2) RAC1 translocates to the endoplasmic reticulum membrane
Equation: RAC1:GTP [plasma membrane] -> RAC1:GTP [endoplasmic reticulum membrane]
RAC1 mainly localizes to the plasma membrane but it also localizes to endomembranes, such as endoplasmic reticulum (Michaelson et al. 2001).
References, PMID: 11149925
Next: step 3

(3) RAC1 binds effectors at the ER membrane
Equation: RAC1:GTP + RAC1 endoplasmic reticulum effectors -> RAC1:GTP:RAC1 endoplasmic reticulum effectors
Takes place in: endoplasmic reticulum membrane
In its GTP bound active form, endoplasmic reticulum membrane associated RAC1 binds to and activates KTN1 (Hotta et al. 1996).
The following endoplasmic reticulum proteins have been identified as putative RAC1 effectors in the high throughput screen by Bagci et al. 2020 and are annotated as candidate RAC1 effectors:
EMD (Bagci et al. 2020)
ESYT1 (Bagci et al. 2020)
LBR (Bagci et al. 2020)
LEMD3 (Bagci et al. 2020)
VRK2 (Bagci et al. 2020)
YKT6 (Bagci et al. 2020)
Where:
  RAC1 endoplasmic reticulum effectors = any of KTN1 dimer, EMD, ESYT1, LBR, LEMD3(2-911), PalmC-YKT6, VRK2
  KTN1 dimer = complex of 2 KTN1
  PalmC-YKT6: with S-palmitoyl-L-cysteine at 194
  RAC1:GTP:RAC1 endoplasmic reticulum effectors = complex of RAC1:GTP, RAC1 endoplasmic reticulum effectors
References, PMID: 31871319, 8769096

(4) RAC1 GAPs stimulate RAC1 GTPase activity
Equation: RAC1:GTP [plasma membrane] + H2O [cytosol] -> RAC1:GDP [plasma membrane] + Pi [cytosol]
Catalyst: RAC1 GAPs [cytosol], GTPase activator activity
The following GTPase activating proteins (GAPs) were shown to bind RAC1 and stimulate its GTPase activity, resulting in GTP to GDP hydrolysis and conversion of the active RAC1:GTP complex into the inactive RAC1:GDP complex (the high throughput screen by Bagci et al. 2020 examined binding of GAPs to constitutively active RAC1 mutant without testing for activation of RAC1 GTPase activity and is cited as supporting evidence, as indicated):
ARHGAP4 (Vogt et al. 2007; Müller et al. 2020)
ARHGAP9 (Furukawa et al. 2001; Müller et al. 2020)
ARHGAP15 (Seoh et al. 2003; Zamboni et al. 2016; Müller et al. 2020)
ARHGAP20 (Müller et al. 2020)
ARHGAP22 (Mori et al. 2014; Müller et al. 2020)
ARHGAP23 (Martin Vilchez et al. 2017; Müller et al. 2020)
ARHGAP27 (Sakakibara et al. 2004; Müller et al. 2020)
ARHGAP30 (Naji et al. 2011; Müller et al. 2020)
ARHGAP31 (Tcherkezian et al. 2006; Müller et al. 2020; supported by Bagci et al. 2020)
ARHGAP39 (Lundström et al. 2004; Müller et al. 2020; supported by Bagci et al. 2020)
ARHGAP44 (Raynaud et al. 2014; Müller et al. 2020)
CHN1 (Ahmed et al. 1994; Caloca et al. 2008; Müller et al. 2020)
CHN2 (Canagarajah et al. 2004; Caloca et al. 2003; Müller et al. 2020)
FAM13A (Müller et al. 2020)
FAM13B (Müller et al. 2020)
HMHA1 (de Kreuk et al. 2013)
RALBP1 (Jullien Flores et al. 1995; Müller et al. 2020)
SH3BP1 (Müller et al. 2020)
SRGAP2 (Mason et al. 2011; Guo and Bao 2010; Müller et al. 2020; supported by Bagci et al. 2020)
SRGAP3 (Endris et al. 2002; Müller et al. 2020)
SYDE2 (Müller et al. 2020)
TAGAP (Bauer et al. 2005; Müller et al. 2020)
The following GAPs were shown to bind RAC1 and stimulate its GTPase activity in some but not all studies and are annotated as candidate RAC1 GAPs (the high throughput screen by Bagci et al. 2020 examined binding of GAPs to constitutively active RAC1 mutant without testing for activation of RAC1 GTPase activity and is cited as supporting evidence, as indicated):
ABR (Chuang et al. 1995, Um et al. 2014, Amin et al. 2016; Müller et al. 2020: RAC1 directed GAP activity; Bagci et al. 2020: no binding to active RAC1)
ARAP1 (Müller et al. 2020: RAC1-directed GAP activity; Miura et al. 2002: no RAC1-directed GAP activity)
ARAP2 (Müller et al. 2020: RAC1 directed GAP activity; Bagci et al. 2020: binding to active RAC1; Yoon et al. 2006: no RAC1 directed GAP activity)
ARAP3 (Krugmann et al. 2002, Müller et al. 2020: RAC1 directed GAP activity; Bagci et al. 2020: no binding to active RAC1)
ARHGAP1 (Amin et al. 2016: RAC1 directed GAP activity; Li et al. 2009, Yang et al. 2006, Müller et al. 2020: no RAC1 directed GAP activity; Bagci et al. 2020: no binding to active RAC1)
ARHGAP5 (Burbelo et al. 1995: RAC1-directed GAP activity; Bagci et al. 2020: binding to active RAC1; Müller et al. 2020: no RAC1-directed GAP activity)
ARHGAP10 (Shibata et al. 2001: RAC1-directed GAP activity; Müller et al. 2020: no RAC1-directed GAP activity)
ARHGAP12 (Müller et al. 2020: RAC1-directed GAP activity; Bagci et al. 2020: no binding to active RAC1)
ARHGAP17 (Richnau and Aspenstrom 2001, Amin et al. 2016: RAC1 directed GAP activity; Müller et al. 2020: no RAC1 directed GAP activity; Bagci et al. 2020: no binding to active RAC1)
ARHGAP21 (Bagci et al. 2020: binding to active RAC1; Sousa et al. 2005, Müller et al. 2020: no RAC1 directed GAP activity)
ARHGAP24 (Lavelin and Geiger 2005, Ohta et al. 2006: RAC1 directed GAP activity; Su et al. 2004, Müller et al. 2020: no RAC1 directed GAP activity)
ARHGAP25 (Csépányi Kömi et al. 2016, Csépányi Kömi et al. 2012: RAC1-directed GTPase activity; Müller et al. 2020: no RAC1-directed GAP activity)
ARHGAP26 (Amin et al. 2016: RAC1 directed GAP activity; Sheffield et al. 1999, Müller et al. 2020: no RAC1 directed GAP activity)
ARHGAP29 (Saras et al. 1997: RAC1 directed GAP activity; Müller et al. 2020: no RAC1 directed GAP activity; Bagci et al. 2020: no binding to active RAC1)
ARHGAP32 (Nakazawa et al. 2003: RAC1-directed GAP activity; Bagci et al. 2020: binding to active RAC1; Müller et al. 2020: no RAC1-directed GAP activity)
ARHGAP33 (Müller et al. 2020: RAC1-directed GAP activity; Liu et al. 2006: no RAC1-directed GAP activity)
ARHGAP35 (Lévay et al. 2009, Amin et al. 2016, Müller et al. 2020: RAC1 directed GAP activity; Bagci et al. 2020: no binding to active RAC1)
ARHGAP42 (Bagci et al. 2020: binding to active RAC1; Bai et al. 2013: no RAC1 directed GAP activity)
BCR (Um et al. 2014, Chuang et al. 1995, Müller et al. 2020: RAC1 directed GAP activity; Bagci et al. 2020: no binding to active RAC1)
DEPDC1B (Wu et al. 2015: RAC1-directed GAP activity; Bagci et al. 2020: binding to active RAC1; Müller et al. 2020: no RAC1-directed GAP activity)
DLC1 (Amin et al. 2016: RAC1 directed GAP activity; Homma and Emori 1995, Müller et al. 2020: no RAC1 directed GAP activity)
GMIP (Müller et al. 2020: RAC1-directed GAP activity; Aresta et al. 2002: no RAC1-directed GAP activity)
MYO9B (Müller et al. 2020: RAC1-directed GAP activity; Post et al. 1998, Kong et al. 2015: no RAC1-directed GAP activity; Bagci et al. 2020: no binding to active RAC1)
OPHN1 (Niermann et al. 2016, Billuart et al. 1998, Elvers et al. 2012, Amin et al. 2016: RAC1 directed GAP activity; Müller et al. 2020: no RAC1 directed GAP activity; Bagci et al. 2020: no binding to active RAC1)
PIK3R1 (Bagci et al. 2020: binding to active RAC1; Müller et al. 2020: no RAC1-directed GAP activity)
PIK3R2 (Bagci et al. 2020: binding to active RAC1; Müller et al. 2020: no RAC1-directed GAP activity)
RACGAP1 (Touré et al. 1998, Amin et al. 2016, Müller et al. 2020: RAC1 directed GAP activity; Bagci et al. 2020: no binding to active RAC1)
SRGAP1 (Müller et al. 2020: RAC1-directed GAP activity; Wong et al. 2001: no RAC1-directed GAP activity)
The following GAPs do not act on RAC1 or were shown by Bagci et al. 2020 to not bind constitutively active RAC1 mutant, as indicated:
ARHGAP6 (Prakash et al. 2000; Müller et al. 2020)
ARHGAP8 (Lua and Low 2004; Müller et al. 2020)
ARHGAP11A (Lawson et al. 2016; Müller et al. 2020)
ARHGAP11B (Florio et al. 2015; Müller et al. 2020)
ARHGAP18 (Maeda et al. 2011; Müller et al. 2020)
ARHGAP19 (David et al. 2014; Müller et al. 2020)
ARHGAP28 (Yeung et al. 2014; Müller et al. 2020)
ARHGAP36 (Rack et al. 2014; Müller et al. 2020)
ARHGAP40 (Müller et al. 2020)
ARHGAP45 (Müller et al. 2020)
DEPDC1 (Müller et al. 2020)
INPP5B (Müller et al. 2020)
MYO9A (Müller et al. 2020; Bagci et al. 2020: no binding to active RAC1)
OCRL (Erdmann et al. 2007; Lichter Konecki et al. 2006; Müller et al. 2020; Bagci et al. 2020: no binding to active RAC1)
STARD8 (Kawai et al. 2007; Amin et al. 2016; Müller et al. 2020)
STARD13 (Ching et al. 2003; Amin et al. 2016; Müller et al. 2020)
SYDE1 (Müller et al. 2020; Bagci et al. 2020: no binding to active RAC1)
Where:
  RAC1 GAPs = any of ARHGAP4, ARHGAP9, ArhGAP15, ARHGAP20, ARHGAP22, ARHGAP23, ARHGAP27, ARHGAP30, ARHGAP31, ARHGAP39, ARHGAP44, CHN1, CHN2, FAM13A, FAM13B, HMHA1 (ARHGAP45), RALBP1, SH3BP1, SrGAP2, SRGAP3, SYDE2, TAGAP, ABR, ARAP1, ARAP2, ARAP3, ARHGAP1, ARHGAP5, ARHGAP10, ARHGAP12, ARHGAP17, ARHGAP21, ARHGAP24, ARHGAP25, ARHGAP26, ARHGAP29, ARHGAP32, ARHGAP33, ARHGAP35, ARHGAP42, Bcr, Depdc1B, DLC1, Gmip, MYO9B, OPHN1, PIK3R1, PIK3R2, RACGAP1, SRGAP1
References, PMID: 27566826, 24335996, 17976533, 21565175, 32203420, 25704760, 26529257, 12877655, 12650940, 9582072, 16184169, 16777452, 15611138, 15342493, 15507211, 27481945, 11804590, 11431473, 7479768, 27117132, 9305890, 25211221, 7673236, 18249095, 21148482, 16862148, 19494238, 16914516, 11672528, 8537347, 24352656, 7835339, 22096251, 16116428, 10232922, 25024229, 21865595, 16777849, 9497316, 12531887, 16519628, 11432776, 11804589, 27216196, 17804252, 22298643, 27713499, 31871319, 24960694, 12093360, 24933155, 15302923, 17765681, 15064355, 19673492, 12195014, 28114311, 10699171, 20810653, 12857875, 15147912, 8021274, 24259668, 17077126, 11396949, 24086303, 9490638, 25721503

(5) RAC1 GDIs block activation of RAC1
Equation: RAC1:GDP [plasma membrane] + ARHGDIA,ARHGDIB [cytosol] -> RAC1:GDP:RAC1 GDIs [cytosol]
The following GDP dissociation inhibitors (GDIs) bind to RAC1 and inhibit its activation:
ARHGDIA (Boulter et al. 2010; Gupta et al. 2013; Ando et al. 1992)
ARHGDIB (Adra et al. 1993, Zhang et al. 2009)
ARHGDIG does not act on RAC1 (Zalcman et al. 1996, Adra et al. 1997)
Where:
  ARHGDIA,ARHGDIB = any of ARHGDIA, ARHGDIB
  RAC1:GDP:RAC1 GDIs = complex of ARHGDIA,ARHGDIB, RAC1:GDP
References, PMID: 20400958, 19269969, 9113980, 1464587, 8939998, 7512369, 23434736

(6) RAC1 binds effectors at the plasma membrane
Equation: RAC1:GTP [plasma membrane] + RAC1 effectors [cytosol] -> RAC1:GTP:RAC1 effectors [plasma membrane]
In its GTP bound active form, plasma membrane associated RAC1 binds to the following cytosolic and plasma membrane effectors:
BAIAP2 (Lewis Saravalli et al. 2013, Bagci et al. 2020)
CAV1 (Nethe et al. 2010, Bagci et al. 2020)
CDC42BPA (Schwarz et al. 2012)
CIT (Madaule et al. 1995)
CIT 3 (Di Cunto et al. 1998)
CYFIP1 (Schneck et al. 2003, Bagci et al. 2020)
FMNL1 (Yayoshi Yamamoto et al. 2000)
IQGAP1 (Kuroda et al. 1996, Pelikan Conchaudron et al. 2011)
IQGAP2 (Brill et al. 1996, Ozdemir et al. 2018)
IQGAP3 (Wang et al. 2007)
KIAA0355 (Bagci et al. 2020: interaction studied in detail)
NISCH (Reddig et al. 2005)
NOX1 complex (Cheng et al. 2006, Miyano et al. 2006, Kao et al. 2008)
NOX2 complex (Price et al. 2002)
NOX3 complex (Ueyama et al. 2006, Miyano and Sumimoto 2007, Kao et al. 2008)
PAK1 (Parrini et al. 2002)
PAK2 (Manser et al. 1994, Manser et al. 1995, Bagci et al. 2020)
PAK3 (Manser et al. 1995)
PAK4 (Abo et al. 1998, Bagci et al. 2020)
PAK5 (Dan et al. 2002)
PAK6 (Lee et al. 2002)
PARD6A (Qiu et al. 2000)
PI3K alpha (Bokoch et at al. 1996, Murga et al. 2002)
PKN1 (Owen et al. 2003, Modha et al. 2008)
PKN2 (Zong et al. 1999)
PLD1 (Hammond et al. 1997)
PLD2 (Hiroyama and Exton 2005)
WAVE complex (Miki et al. 1998, Suetsugu et al. 2006, Bagci et al. 2020)
The following RAC1 effectors are annotated as candidate effectors either because of opposing finding reported in different studies or because they have only been reported in the high throughput screen by Bagci et al. 2020:
ABI1 (Bagci et al. 2020)
ABL2 (Bagci et al. 2020)
AMIGO2 (Bagci et al. 2020)
ARAP2 (Bagci et al. 2020)
BAIAP2L1 (Bagci et al. 2020)
BRK1 (Bagci et al. 2020)
CDC42 (Bagci et al. 2020)
CDC42EP1 (Bagci et al. 2020: binding to activated RAC1; Joberty et al. 1999: no binding to activated RAC1)
CDC42EP4 (Bagci et al. 2020: binding to activated RAC1; Joberty et al. 1999: no binding to activated RAC1)
DEPDC1B (Bagci et al. 2020)
DIAPH3 (Bagci et al. 2020)
EPHA2 (Bagci et al. 2020)
ERBIN (Bagci et al. 2020)
FERMT2 (Bagci et al. 2020)
GIT1 (Bagci et al. 2020)
GIT2 (Bagci et al. 2020)
ITGB1 (Bagci et al. 2020)
JAG1 (Bagci et al. 2020)
LAMTOR1 (Bagci et al. 2020)
MCAM (Bagci et al. 2020)
MPP7 (Bagci et al. 2020)
NCKAP1 (Bagci et al. 2020)
NHS (Bagci et al. 2020)
PLEKHG3 (Bagci et al. 2020)
PLEKHG4 (Bagci et al. 2020)
RAB7A (Bagci et al. 2020)
SLC1A5 (Bagci et al. 2020)
SNAP23 (Bagci et al. 2020)
SWAP70 (Bagci et al. 2020)
TAOK3 (Bagci et al. 2020)
TFRC (Bagci et al. 2020)
TMPO (Bagci et al. 2020)
VAMP3 (Bagci et al. 2020)
VANGL1 (Bagci et al. 2020)
WIP WASP complex (WAS, also known as WASP, a component of the WIP WASP complex, was reported to interact with active RAC1 by Aspenstrom et al. 1996 and Vastrik et al. 1999, but no interaction has been reported between RAC1 and WIP components of the complex, WIPF1, WIPF2 or WIPF3)
Active RAC1 does not bind the following RHO GTPase effectors:
ANKLE2 (Bagci et al. 2020)
ARFGAP3 (Bagci et al. 2020)
ARMCX3 (Bagci et al. 2020)
CDC42EP2 (Joberty et al. 1999)
CDC42EP3 (Joberty et al. 1999)
CDC42EP5 (Joberty et al. 1999)
DSG2 (Bagci et al. 2020)
DIAPH1 (Higashi et al. 2008)
DOCK1 (Bagci et al. 2020)
DOCK5 (Bagci et al. 2020)
ELMO2 (Bagci et al. 2020)
FMNL2 (Block et al. 2012)
HSPE1 (Bagci et al. 2020)
IL32 (Bagci et al. 2020)
LETM1 (Bagci et al. 2020)
LMAN1 (Bagci et al. 2020)
NDUFA5 (Bagci et al. 2020)
NDUFS3 (Bagci et al. 2020)
PGRMC2 (Bagci et al. 2020)
RAPGEF1 (Bagci et al. 2020)
ROCK1 (Leung et al. 1996)
ROCK2 (Leung et al. 1996)
RTKN (Reid et al. 1996)
SHMT2 (Bagci et al. 2020)
SLK (Yamada et al. 2000)
SLITRK3 (Bagci et al. 2020)
SLITRK5 (Bagci et al. 2020)
STBD1 (Bagci et al. 2020)
STX5 (Bagci et al. 2020)
VAPB (Bagci et al. 2020)
Where:
  RAC1 effectors = any of BAIAP2, CAV1, CDC42BPA, CIT, CIT-3, CYFIP1, FMNL1 dimer, 2xIQGAP1, 2xIQGAP2, 2xIQGAP3, GARRE (GARRE1), NISCH, NOX1 Complex, NOX2 complex, NOX3 Complex, PAK1 dimer, PAK2 dimer, PAK3 dimer, PAK4, PAK5, PAK6, PARD6A, PI3K alpha, PKN1, PKN2, PLD1, PLD2, WRC, ABI1, ABL2, AMIGO2, BAIAP2L1, BRK1, CDC42, CDC42EP1, CDC42EP4, Depdc1B, DIAPH3, EphA2, ERBIN, FERMT2, GIT1, GIT2, ITGB1, JAG1, LAMTOR1, MCAM, MPP7, NHS, PLEKHG3, PLEKHG4, RAB7A(1-207), SLC1A5, SNAP23, SWAP70, TAOK3, TFRC(1-760), TMPO, VAMP3, VANGL1, WIP:WASP complex
  FMNL1 dimer = complex of 2 FMNL1
  2xIQGAP1 = complex of 2 IQGAP1
  2xIQGAP2 = complex of 2 IQGAP2
  2xIQGAP3 = complex of 2 IQGAP3
  NOX1 Complex = complex of CYBA, NOX1, NOXO1, NOXA1
  NOX2 complex = complex of NCF1, NCF2, NCF4, Cytochrome b-245
  Cytochrome b-245 = complex of ferroheme, FAD(3-), CYBB, CYBA
  ferroheme = ferroheme b(2-)
  NOX3 Complex = complex of NCF2,NOXA1, NCF1, NOX3, CYBA
  NCF2,NOXA1 = any of NCF2, NOXA1
  PAK1 dimer = complex of 2 PAK1
  PAK2 dimer = complex of 2 PAK2
  PAK3 dimer = complex of 2 PAK3
  PI3K alpha = complex of PIK3CA, PI3K-regulatory subunits
  PI3K-regulatory subunits = any of PIK3R1, PIK3R2, PIK3R3
  WRC = complex of BRK1, NCKAP1, ABI, CYFIP1,CYFIP2, NCKAP1L, WAVEs
  ABI = any of ABI1, ABI2
  CYFIP1,CYFIP2 = any of CYFIP1, CYFIP2
  WAVEs = any of WASF2, WASF1, WASF3
  WIP:WASP complex = complex of WASP/N-WASP, WIP family proteins
  WASP/N-WASP = any of WAS, WASL
  WIP family proteins = any of WIPF1, WIPF2, WIPF3
  RAC1:GTP:RAC1 effectors = complex of RAC1:GTP, RAC1 effectors
References, PMID: 14514689, 16002401, 9822598, 8805223, 9792683, 11756552, 23707487, 17244649, 29358323, 8662891, 7559638, 8798539, 10490598, 8543060, 18006505, 31871319, 10699464, 8107774, 16636067, 22970203, 9013646, 11804587, 16762923, 20460433, 17583407, 21730051, 8645157, 11773441, 16702231, 8816443, 16507994, 9843499, 22608513, 18218625, 18347018, 9988689, 10508610, 10958683, 11896053, 11803464, 10873802, 8756646

Genes (184): ABI1, ABI2, ABL2, ABR, ALS2, AMIGO2, ARAP1, ARAP2, ARAP3, ARHGAP1, ARHGAP10, ARHGAP12, ARHGAP15, ARHGAP17, ARHGAP20, ARHGAP21, ARHGAP22, ARHGAP23, ARHGAP24, ARHGAP25, ARHGAP26, ARHGAP27, ARHGAP29, ARHGAP30, ARHGAP31, ARHGAP32, ARHGAP33, ARHGAP35, ARHGAP39, ARHGAP4, ARHGAP42, ARHGAP44, ARHGAP45, ARHGAP5, ARHGAP9, ARHGDIA, ARHGDIB, ARHGEF10, ARHGEF11, ARHGEF15, ARHGEF18, ARHGEF19, ARHGEF25, ARHGEF39, ARHGEF4, ARHGEF5, ARHGEF6, ARHGEF7, BAIAP2, BAIAP2L1, BCR, BRK1, CAV1, CDC42, CDC42BPA, CDC42EP1, CDC42EP4, CHN1, CHN2, CIT, CYBA, CYBB, CYFIP1, CYFIP2, DEF6, DEPDC1B, DIAPH3, DLC1, DOCK1, DOCK10, DOCK11, DOCK2, DOCK3, DOCK4, DOCK5, DOCK6, DOCK7, DOCK8, DOCK9, ECT2, EMD, EPHA2, ERBIN, ESYT1, FAM13A, FAM13B, FARP1, FARP2, FERMT2, FGD5, FMNL1, GARRE1, GIT1, GIT2, GMIP, GNA13, IQGAP1, IQGAP2, IQGAP3, ITGB1, JAG1, KALRN, KTN1, LAMTOR1, LBR, LEMD3, MCAM, MCF2, MCF2L, MPP7, MYO9B, NCF1, NCF2, NCF4, NCKAP1, NCKAP1L, NGEF, NHS, NISCH, NOX1, NOX3, NOXA1, NOXO1, OPHN1, PAK1, PAK2, PAK3, PAK4, PAK5, PAK6, PARD6A, PIK3CA, PIK3R1, PIK3R2, PIK3R3, PKN1, PKN2, PLD1, PLD2, PLEKHG1, PLEKHG2, PLEKHG3, PLEKHG4, PLEKHG6, PREX1, PREX2, RAB7A, RAC1, RACGAP1, RALBP1, RASGRF2, SH3BP1, SLC1A5, SNAP23, SOS1, SOS2, SPATA13, SRGAP1, SRGAP2, SRGAP3, SWAP70, SYDE2, TAGAP, TAOK3, TFRC, TIAM1, TIAM2, TMPO, TRIO, VAMP3, VANGL1, VAV1, VAV2, VAV3, VRK2, WAS, WASF1, WASF2, WASF3, WASL, WIPF1, WIPF2, WIPF3, YKT6

Name of the pathway: RAC1 GTPase cycle
Reactome R-HSA-9013149

Part of: RHO GTPase cycle

This pathway catalogues RAC1 guanine nucleotide exchange factors (GEFs), GTPase activator proteins (GAPs), GDP dissociation inhibitors (GDIs) and RAC1 effectors (reviewed by Payapilli and Malliri 2018). RAC1 is one of the three best characterized RHO GTPases, the other two being RHOA and CDC42. RAC1 regulates the cytoskeleton and the production of reactive oxygen species (ROS) (Acevedo and Gonzalez-Billault 2018) and is involved in cell adhesion and cell migration (Marei and Malliri 2017). RAC1 is involved in neuronal development (de Curtis et al. 2014). In neurons, RAC1 activity is regulated by synaptic activation and RAC1-mediated changes in actin cytoskeleton are implicated in dendritic spine morphogenesis, which plays a role in memory formation and learning (Tajeda-Simon 2015; Costa et al. 2020). RAC1 is involved in metabolic regulation of pancreatic islet β-cells and in diabetes pathophysiology (Kowluru 2017; Kowluru et al. 2020). RAC1-mediated activation of NOX2 contributes to mitochondrial damage and the development of retinopathy in patients with diabetes (Sahajpal et al. 2019). RAC1 is important for exercise and contraction-stimulated glucose uptake in skeletal muscles (Sylow et al. 2014). RAC1 plays an important role in the maintenance of intestinal barrier integrity under physiological conditions and during tissue repair after resolution of colitis. Toxins of many diarrhea-causing bacteria target RAC1 (Kotelevets and Chastre 2020). RAC1 is important for skin homeostasis and wound healing and is involved in the pathogenesis of psoriasis (Winge and Marinkovich 2019). RAC1 is essential to vascular homeostasis and chronically elevated RAC1 signaling contributes to vascular pathology (Marinkovic et al. 2015). RAC1 hyperactivation, mutation and copy-number gain are frequently observed in solid tumors (Zou et al. 2017; De et al. 2019; De et al. 2020; Cannon et al. 2020; Kotelevets and Chastre 2020).
References, PMID: 31277234, 29723737, 28202288, 32362820, 29330095, 31027363, 28055293, 32545340, 27314616, 32178475, 32634437, 32460002, 25309333, 27790713, 25239922, 26036474, 25818528